Methyldopa
Rattus norvegicus, Comparative Toxicogenomics Database, MeSH D008750

Methyldopa results in decreased activity of protein:
- Ren (PMID 145319)

Effects on cell and tissue processes:
- Methyldopa affects detection of oxidative stress, in Liver (PMID 24486436)
- Methyldopa results in increased drinking behavior (PMID 34102242)
- Methyldopa inhibits the reaction [NG-Nitroarginine Methyl Ester results in increased negative regulation of heart rate], in Heart (PMID 34102242)
- Methyldopa inhibits the reaction [NG-Nitroarginine Methyl Ester results in increased negative regulation of urine volume], in Urine (PMID 34102242)
- Methyldopa inhibits the reaction [NG-Nitroarginine Methyl Ester results in increased positive regulation of systemic arterial blood pressure], in Cardiovascular System (PMID 34102242)
- Methyldopa results in decreased regulation of blood pressure, in Blood Vessels (PMID 227508)
- Methyldopa results in decreased regulation of blood pressure, in Cardiovascular System (PMID 6460557)
- Naloxone inhibits the reaction [Methyldopa results in decreased regulation of blood pressure], in Blood Vessels (PMID 227508)
- Methyldopa results in increased regulation of heart rate, in Heart (PMID 6460557)
- Methyldopa results in decreased regulation of organ growth, in Heart (PMID 6460557)
- Methyldopa affects renal potassium excretion, in Urine (PMID 34102242)
- Methyldopa affects renal sodium excretion, in Urine (PMID 34102242)
